Class: G protein-coupled receptor

Ligands:
- Endogenous: L-glutamic acid (agonist; pEC50 3.0; human; PMID 10443583)
- Endogenous: L-glutamic acid (agonist, full agonist; pKi 3.1; human; PMID 11138847)
- Endogenous: L-serine-O-phosphate (agonist, full agonist; pKi 4.4; human; PMID 11138847)
- (1S,3R)-ACPD (agonist, full agonist; pKi 3.1; human; PMID 11138847)
- (1S,3R)-ACPD (agonist, full agonist; pKi 3.0; human; PMID 11138847)
- (R,S)-4-PPG (agonist, full agonist; pIC50 3.7; human; PMID 10336568, 10866390)
- L-AP4 (agonist, non-selective; pEC50 3.8; human; PMID 9473604)
- L-AP4 (agonist, full agonist; pKi 3.7; human; PMID 11138847)
- L-CCG-I (agonist, full agonist; pKi 4.3; human; PMID 11138847)
- L-serine-O-phosphate (agonist, non-selective; pEC50 4.5; human; PMID 9473604)
- LSP1-2111 (agonist; pEC50 4.3; rat; PMID 19525404)
- LSP4-2022 (agonist; pEC50 4.9; human; PMID 22223752)
- PPG (agonist, full agonist; pKi 3.7; human; PMID 11138847)
- ADX71743 (allosteric modulator, negative; pIC50 7.2; human; PMID 23257312)
- ADX71743 (allosteric modulator, negative; pIC50 7.1; rat; PMID 23257312)
- AMN082 (allosteric modulator, positive, non-selective; pEC50 6.5-6.8; human; PMID 16339898)
- MDIP (allosteric modulator, negative; pIC50 7.6; rat; PMID 17609420)
- MMPIP (allosteric modulator, negative; pIC50 6.1-7.6; rat; PMID 17609420, 20026717)
- VU6010608 (allosteric modulator, negative, selective; pIC50 6.1; rat; PMID 29259756)
- VU6012962 (allosteric modulator, negative; pIC50 6.5; human; PMID 30608678)
- XAP044 (allosteric modulator, negative; pIC50 5.6; human; PMID 24596089)
- α-methylserine-O-phosphate (antagonist; pKi 4.4; human; PMID 11138847)
- (+)-MCPG (antagonist; pKi 3.2; human; PMID 11138847)
- DCG-IV (antagonist; pKi 4.7; human; PMID 11138847)
- LY341495 (antagonist; pKi 6.7; human; PMID 11138847)
- MAP4 (antagonist; pKi 3.8; human; PMID 11138847)
- MCCG (antagonist; pKi 3.2; human; PMID 11138847)
- MPPG (antagonist; pKi 3.8; human; PMID 11138847)
- MSOPPE (antagonist; pKi 3.6; human; PMID 11138847)
- [3H]LY341495 (antagonist; pKd 7.1; human; PMID 11138847)

Target: mGlu7 receptor
Family: Metabotropic glutamate receptors
Genes: human GRM7; mouse Grm7; rat Grm7